Regulatory mechanism of miR-185 in IDD
Overexpression of microRNA-185 alleviates intervertebral disc degeneration through inactivation of the Wnt/β-catenin signaling pathway and downregulation of Galectin-3. Zhennan Yun, et al. Mol Pain. 2020;16:1744806920902559. PMC7040930, F9

The regulatory mechanism of miR-185 in IDD. Overexpression of miR-185 inhibits nucleus pulposus cell autophagy and apoptosis through suppression of the Wnt/β-catenin signaling pathway via downregulation of Galectin-3 in rats with IDD. IDD: intervertebral disc degeneration; miR: microRNA.
